Regulon: S15 regulon
Species: Pediococcus pentosaceus ATCC 25745
Database: RegPrecise 3
Biological process: Ribosome biogenesis
Regulator family: RF00114
Regulog: S15 - Lactobacillaceae
Regulator type: RNA regulatory element
Size: 1 genes in 1 operons
Method: comparative genomics reconstruction; positions are relative to the first gene's start codon

Regulated operons:
- rpsO. Element: ATCTGCCGACGATTT... at -54 (score 25.6). Genes: rpsO (PEPE_1146): SSU ribosomal protein S15p (S13e).
